# glucarate O-hydroxycinnamoyltransferase
EC 2.3.1.131
Class: Transferases > Acyltransferases > Transferring groups other than aminoacyl groups
Systematic name: sinapoyl-CoA:glucarate O-(hydroxycinnamoyl)transferase

## Reaction
- sinapoyl-CoA + glucarate = CoA + O-sinapoylglucarate

## Reactions in KEGG
- Sinapoyl-CoA + D-Glucarate <=> CoA + O-Sinapoylglucarate (R02899)

## Substrates
- sinapoyl-CoA; glucarate

## Products
- CoA; O-sinapoylglucarate

## Comment
- 4-Coumaroyl-CoA, feruloyl-CoA and caffeoyl-CoA can also act as donors, but more slowly.

## History
- EC 2.3.1.131 created 1990

## References
- Strack D et al. Enzymatic-synthesis of hydroxycinnamic acid-esters of sugar acids and hydroaromatic acids by protein preparations from rye (Secale cereale) primary leaves. J Plant Physiol 131:61-73 (1987)
